# Iotalamic acid
KEGG drug group DG01175

Members:
  D01258  Iothalamic acid (USP); Iotalamic acid (JP19/INN)
  D01999  Iothalamate meglumine (USP); Meglumine iotalamate (JP19)  <US>
  D03603  Iothalamate sodium (USP); Sodium iotalamate (JP19)
  D04595  Iothalamate sodium I 125 (USP); Sodium iotalamate (125I) (INN)  <US>
  D04596  Iothalamate sodium I 131 (USP); Sodium iotalamate (131I) (INN)

Comment:
  ATC code: V08AA04
